Protein complexes predicted from mass spectrometry experiments, hu.MAP 3.0, confidence level 4 of 6 (1 is the highest)
Organism: Homo sapiens
Each line gives the genes, then the name.

COL4A1, COL8A2, PLOD1, COL4A6, C1QTNF6, C1QTNF1 -> Complex 09570.1
PRICKLE4, GORAB, MARF1 -> Complex 09571.1
VPS37C, UMAD1, PHF2, VPS37A, PDCD6IP, MVB12A, TSG101, MVB12B, VPS37B, UBAP1, VPS28 -> Complex 09572.1
KATNA1, KATNAL1, KATNBL1 -> Complex 09573.1
ZNF821, MBD3L2, ZNF296, BCL11A -> Complex 09574.1
ACOT8, SLC25A12, IPO4 -> Complex 09575.1
PPP2R5A, ARHGEF2, DEPP1 -> Complex 09576.1
RTN2, RTN3, IL2RG, HSD17B2, REEP5, MOG, FAM241A, TMEM170A, SCAMP4, FAM241B, REEP6, MIMS2, TMEM68, TMEM208, GDE1, PILRB -> Complex 09577.1
CFAP141, ANKK1, NME7 -> Complex 09578.1
CFL1, CORO1A, DSTN, CORO6, SYNPO, AFAP1, CORO1B, CORO1C, CFL2 -> Complex 09579.1
GABBR2, EPHB3, CEACAM21, LIPH, PODXL2 -> Complex 09580.1
FAM221B, ATG13, ULK1, ULK2, RB1CC1, ATG101 -> Complex 09581.1
ZMYM3, ADNP, ZMYM2 -> Complex 09582.1
KIF1C, THOC5, ALKBH5, CCDC9B, C19orf47, THOC1, RBM27 -> Complex 09583.1
B7ZAQ6, RTN2, ARL6IP5, RTN3, TSPAN15, REEP5, IFITM3, MSMO1, RTN1, ALG10, SLC61A1, SLC39A4, RETREG3, SLC35F2, CERS5, FAM241A, RETREG2, LPAR1, ALG3, FAM241B, REEP6, TLCD4, TMEM208, UNC93B1, SLC6A15, RTN4, SERINC1, PILRB -> Complex 09584.1
NCKAP5, KIF3C, KIF3B, LYG1, KIFAP3, KIF3A -> Complex 09585.1
GPANK1, TTC19, INKA1 -> Complex 09586.1
SRSF10, CLK1, CLK2, CLK3, TRA2B, NCBP1, SRSF9, PPIG, TRA2A, SRSF7, FIP1L1, RBBP6, APOBEC3F, SNIP1, SRSF12, YTHDC1, SPEN, SRSF8, SRRT, MKRN1, LUC7L2 -> Complex 09587.1
TMEM53, DHX32, NUDCD1 -> Complex 09588.1
STARD3NL, GPR108, SLC6A5 -> Complex 09589.1
RPS6KA5, RPS6KA4, MAPK4, ASTL -> Complex 09590.1
PCDHGA12, PCDHGB4, PCDHB14, PCDHGB7, PCDHGB6, PCDHGB5, PCDHGB3, PCDHGB2, PCDHGA10, PCDHA9, PCDHA11 -> Complex 09591.1
ESYT2, SCD, EI24, XPO1, AGPAT2, RER1, SURF4, SPTLC2, TM9SF1, B4GAT1, ACSL4, ICMT, ABCB7, IPO13, ACSL3, CDS2, STARD3NL, RPN1, RPN2, CYC1, CYBA, ATP2A2, VDAC1, KDELR1, ABCC1, GGCX, VDAC2, STT3A, CPT1A, ALDH3A2, CSE1L, ATP5MF, TMEM33, UBE2G2, SEC61A1, PRKDC, CAV1, SLC39A6, MLEC, SLC39A14, UBE3C, DHCR24, TRAM1, RARS2, WLS, CDKAL1, DHRS7B, QSOX2, COX15, MON2, VKORC1L1, LPCAT1, HM13, PTPMT1, SLC20A1, THEM6, BRI3BP, AHCTF1, TM9SF4, LPGAT1, TNPO1, NCLN, ERGIC1, SLC67A1, CHP1, PGAP4, ALG1, TMEM70, PTDSS2, FANCD2, DERL2, TMEM126A, SLC38A1, PIGU, HEATR1, TMEM165, PREB, TM9SF3, FANCI, CLN6, TMEM161A, SMPD4, DNAJB12, GPRC5B, CNIH4, HACD3, ATXN10, DHCR7, AMFR, SLC39A10, TMCO1, VDAC3, CIAO2B, AUP1, CEPT1 -> Complex 09592.1
DYNC1I1, DYNC1LI2, DYNLT3, PCBP4, DYNLT1, DYNC1I2, DYNC1H1, DYNC2I2, DYNLRB1, DYNC1LI1 -> Complex 09593.1
U2SURP, HTATSF1, DNAJC8, RBM10, CHERP, AGGF1, PCNP, CCDC124, RBM17, TRIR, SCAF8 -> Complex 09594.1
ZBTB14, RAD1, HUS1, HUS1B, RAD9A -> Complex 09595.1
PSMD9, CORO1A, CORO6, POC1A, SAXO6, CORO1B, AKIP1 -> Complex 09596.1
RGPD1, RGPD2, RCC1, NUTF2, RAN, NUSAP1 -> Complex 09597.1
NCK2, PPFIA2, NCK1, ABL2, NCKAP1L, Q56UQ5, NHSL1, C6orf132, NHS, RAPH1, CYFIP1, ABI1, BRK1, CASKIN2, WASF1, CYFIP2, SEMA6A, ABI2, NHSL3, WASF3, BAIAP2, NCKAP1, WASF2 -> Complex 09598.1
STK10, C8orf76, EPS8L2 -> Complex 09599.1
COX7A2L, UQCRQ, MT-CYB, MT-CO3, UQCRH, UQCRB, UQCRC2, UQCRC1, UQCR10 -> Complex 09600.1
CBLL2, SIK2, SERTAD4, PPP2R2C -> Complex 09601.1
TUBAL3, TUBB4A, TUBB, FAS, CAD, DNAJA1, ARL2, RPS27, TUBA1B, TUBB3, TUBB2A, CAPS, TUBB8, EML6, TUBA1A, TTC5, TCP11L2, MADD, TUBA1C, TBCD, TUBB6, TUBB2B, TUBA4B, TCP11L1 -> Complex 09603.1
TIMM23, SLC16A1, STX17, TMEM263, SFXN2, TOMM22 -> Complex 09604.1
SC5D, VIPR2, SLC35F1, AGPAT4 -> Complex 09605.1
COL1A1, COL3A1, COL1A2, RNF144A, CBLL2, KLF15 -> Complex 09606.1
C1orf226, NOS1AP, PRPF40A, NKAPL, RSBN1L, NKAP, RSRC1, UPF3B, PHRF1, MYEF2 -> Complex 09607.1
COL2A1, MMP9, COL14A1 -> Complex 09608.1
UNC119B, PDE9A, FAM13A, GNAT2, PRKG2, UNC119, RFTN1, AVPI1, DENND4C, CYS1, NPHP3, RSPRY1, MACIR, PSKH2, PALD1, LZTS1 -> Complex 09609.1
WDR89, TRIB3, APOBEC3C -> Complex 09610.1
